Glutathione
Pelophylax nigromaculatus, Comparative Toxicogenomics Database, MeSH D005978

Effects on cell and tissue processes:
- [cyproconazole results in increased glutathione metabolic process] which results in increased abundance of Glutathione, in Tissues (PMID 30639745)
